Curated chemical-gene interactions, Comparative Toxicogenomics Database
Organism: Homo sapiens

The compound results in increased expression of mRNA:
- CDKN1A, NOS3, TP53 (PMID 17045927)

The compound results in increased activity of protein:
- NOS3 (PMID 17045927)

The compound results in increased expression of protein:
- NOS3 (PMID 17045927)

Interactions in context:
- 2-phenyl-4,4,5,5-tetramethylimidazoline-1-oxyl-3-oxide inhibits the reaction [the compound results in increased expression of CDKN1A mRNA] (PMID 17045927)
- Sodium Azide inhibits the reaction [the compound results in increased expression of CDKN1A mRNA] (PMID 17045927)
- 2-phenyl-4,4,5,5-tetramethylimidazoline-1-oxyl-3-oxide inhibits the reaction [the compound results in increased expression of NOS3 mRNA] (PMID 17045927)
- 2-phenyl-4,4,5,5-tetramethylimidazoline-1-oxyl-3-oxide inhibits the reaction [the compound results in increased expression of NOS3 protein] (PMID 17045927)
- Sodium Azide inhibits the reaction [the compound results in increased expression of NOS3 mRNA] (PMID 17045927)
- Sodium Azide inhibits the reaction [the compound results in increased expression of NOS3 protein] (PMID 17045927)
- 2-phenyl-4,4,5,5-tetramethylimidazoline-1-oxyl-3-oxide inhibits the reaction [the compound results in increased expression of TP53 mRNA] (PMID 17045927)
- Sodium Azide inhibits the reaction [the compound results in increased expression of TP53 mRNA] (PMID 17045927)

Compound: 2-butylamino-2-demethoxy-hypocrellin B (MeSH C437043)
